DHODH
Organism: Homo sapiens
Identifier: Q02127
Protein name: Dihydroorotate dehydrogenase (quinone), mitochondrial

Regulation collected from pathway and interaction resources:
MYC (Myc proto-oncogene protein) activates DHODH [SPIKE; PMID 17093053]
MYC (Myc proto-oncogene protein) induces transcription of DHODH [Pavlidis2021, SIGNOR; PMID 18628958]

Intercellular roles and location: intracellular, receptor, transmembrane, transmembrane predicted
SIGNOR pathways: Nucleotide Biosynthesis